SBML model, repository sybila/biodivine-boolean-models: source.multivalued (part 1 of 3)

This logical model encompasses the core model (adapted from Chen et al., 2004), the morphogenesis checkpoint (MCP) module (adapted from Ciliberto et al., 2003), and a revised version of the network controlling mitotic exit (exit module, adapted from Queralt et al., 2006).
The coupling has been done as described in (Fauré et al., in preparation)
The resulting model preserve the dynamical properties of the original modules, while enabling the simulation of perturbations involving components that belong to several modules.
----------------------------------------
Cell viability rule in terms of sequence of events, as in the core model: firing of the origins of replication (ORI goes up), spindle alignment (SPN goes up), separase activation (or inhibition of the securin, Pds1 goes down), division (MITOSIS goes up to level 2) after the formation of a bud (BUD must have reached value 1, although it goes down afterwards before cell division), and origin relicensing (ORI goes down).
Cell cycle phases: G0/G1: low Clb5 and Clb2 activity (either =0 or sequestered by Sic1 / Cdc6) S/G2: high Clb5 activity (i.e. not sequestered by the CKI), low Clb2. M: high Clb2 activity prophase / metaphase: low Esp1 activity (high Pds1) anaphase / telophase: high Esp1 activity (low Pds1) (*) (*) In the exit module, overexpressed Esp1 (Esp1=2) can overcome Pds1 inhibition.


Species
- Cln3: levels 0-1. G1-cyclin, initiating Start events. All cyclins (with different efficiencies) activate CDK-dependent inhibitory phosphorylation of Sic1, Cdc6 and Cdh1.
- Bck2: levels 0-2. Protein initiating Start events.
- MBF_SBF: levels 0-1. MBF and SBF are transcription factors. SBF activates the transcription of Cln2. MBF activates the transcription of Clb5.
- Cln2: levels 0-1. Cyclin involved in budding (represents both Cln1 and Cln2 in the model). All cyclins (with different efficiencies) activate CDK-dependent inhibitory phosphorylation of Sic1, Cdc6 and Cdh1.
- Swi5: levels 0-1. Transcription factor for Sic1 and Cdc6.
- Sic1: levels 0-1. Stoichiometric inhibitor of Cdc28/Clb2 and Cdc28/Clb5. Arrows directed towards Clb5 and Clb2's targets represent sequestration..
- Cdc6: levels 0-1. Stoichiometric inhibitor of Cdc28/Clb2, but not of Cdc28/Clb5. Also a licencing factor for DNA replication. Arrows directed towards Clb2's targets represent sequestration.
- Clb5: levels 0-3. B-type cyclins appearing late in G1, involved in DNA synthesis (represents both Clb5 and Clb6 in the model). All cyclins (with different efficiencies) activate CDK-dependent inhibitory phosphorylation of Sic1, Cdc6 and Cdh1.
- Mpk1: levels 0-1. Kinase. Budding yeast homologue of Wee1. Activated by the MBF and inhibited by Hsl1 and Hsl7. Inhibits Clb2 activity by phosphorylating its Cdk partner Cdc28 on tyrosine-19.
- Mih1: levels 0-2. Phosphatase.Budding yeast homologue of Cdc25. Activates Clb2 by removing an inhibitory phosphate from Cdc28 on tyrosine-19.
- Hsl1: levels 0-1. Activation depends on bud presence. Inhibits Swe1 (mecanism is unclear.)
- Swe1: levels 0-2. Kinase. Budding yeast homologue of Wee1. Activated by the MBF and inhibited by Hsl1 and Hsl7. Inhibits Clb2 activity by phosphorylating its Cdk partner Cdc28 on tyrosine-19.
- Clb2: levels 0-3. B-type cyclin essential for mitosis, present in S/G2/M phase (represents both Clb1 and Clb2 in the model). All cyclins (with different efficiencies) activate CDK-dependent inhibitory phosphorylation of Sic1, Cdc6 and Cdh1. Activates CDK-dependent inhibitory phosphorylation of Net1, Cdc15 and Cdh1. Level 1: transient level, used to monitor Clb2 degradation (activation of MITOSIS)
- Mcm1: levels 0-1. Transcription factor for Clb2, Cdc20 and Swi5.
- Mad2: levels 0-1. Spindle assembly checkpoint protein. "Mitosis Arrest Deficient" -- checkpoint protein that keeps Cdc20 inactive until the chromosomes are properly aligned.
- Cdc20: levels 0-3; UniProt P26309 CDC20. Activator of the APC; protein involved in Clb2, Clb5 and Pds1 proteolysis, and required for exit from mitosis. The APC core is considered constant throughout the cell cycle, and thus not represented.
- Cdc5Polo: levels 0-1; UniProt P32562 CDC5. Kinase, phosphorylates Bfa1. Essential in budding yeast for Cdc14 activation. ((Jaspersen et al., 1998; Lee et al., 2001; Stegmeier and Amon, 2004), cited in Queralt et al.)
- PP2ACdc55: levels 0-2; UniProt Q00362 CDC55; UniProt P23594 PPH21. Type 2A phosphatase. Queralt et al. (2006) refer to PP2ACdc55 as a complex consisting of Tpd3 (scaffold protein), either Pph21 or Pph22 (catalytic subunit), and Cdc55 (regulatory subunit, provide substrate specificity). In metaphase, PP2ACdc55 prevents premature Net1 phosphorylation and Cdc14 activation. At anaphase onset, PP2ACdc55 activity is downregulated in a separase-dependent manner. (Queralt et al., 2006)
- Bub2_Bfa1: levels 0-1; UniProt P26448 BUB2; UniProt P47113 BFA1. Spindle assembly checkpoint proteins. "Budding Uninhibited by Benomyl" -- checkpoint protein governed by spindle orientation.
- Lte1: levels 0-1. GTP-GDP exchange factor. Present in the bud, and an activator of Tem1. Located in the daughter cell. Activates Tem1 when the later enters the bud.
- Tem1: levels 0-1. GTP-binding protein and a component of the MEN pathway.
- Cdc15: levels 0-2; UniProt P27636 CDC15. Kinase essential for late nuclear division and a component of the MEN pathway.
- Net1: levels 0-3; UniProt P47035 NET1. Nucleolar protein and a stoichiometric inhibitor of Cdc14. Inhibited by phosphorylation by Cdk and Cdc5/Polo. aka: Cfi1
- Cdc14: levels 0-3; UniProt Q00684 CDC14. Phosphatase required for exit of mitosis. Cdc14 reverses the CDK-mediated phosphorylation of Swi5, Sic1, Cdc6 and Cdh1.
- Cdh1: levels 0-1; UniProt P53197 CDH1. Activator of APC-dependent proteolysis; involved in Clb2 and Pds1 proteolysis. Phosphorylation by the CDKs inhibits the binding to the APC. The APC core is considered constant throughout the cell cycle, and thus not represented.
- BUD: levels 0-1. Represents the formation of a new bud when BUD = 1.
- ORI: levels 0-1. Origin of replication. Represents the onset of DNA synthesis. Activates the spindle assembly checkpoint through Mad2 and Bub2-Bfa1.
- SPN: levels 0-1. Spindle. Represents chromosomes alignment on the metaphase plate. Activation of this variable switches off the spindle assembly checkpoint through Mad2 and Bub2-Bfa1 inhibition.
- SecurinPds1: levels 0-1; UniProt P40316 PDS1. Stoichiometric inhibitor of Esp1 that prevents sister chromatid separation. Degradation of Pds1 is necessary for release of Cdc14 from the nucleolus.
- SeparaseEsp1: levels 0-2; UniProt Q03018 ESP1. Separase protein required for sister chromatid separation.
- MASS: levels 0-2. Represents the mass of the cell. Boolean in this model. We assume that mass increase inpacts the cell cycle by increasing Cyclins concentration in the nucleus. In the wild-type, MASS has to cross the first threshold to initiate the cycle. Reset to zero when cytokinesis occurs. (Priorities are used to enforce the immediacy of the transition)
- CYTOKINESIS: levels 0-2. In Chen et al.'s model, exit from mitosis occurs when Clb2's activity goes down a certain threshold. To represent this in the logical framework, the CYTOKINESIS variable is (pre-)activated (level 1) by high Clb2 (Clb2 = 2 or 3). Self-activating arrow keep tracks of high Clb2 pre-activation, allowing full activation when Clb2's activity is low. (i.e., making the difference between Clb2 increase and decrease.) Presence of the CKI has the same activating effect as low Clb2, and MASS is required to make sure the variable is inactivated after cell division. When CYTOKINESIS = 2, the MASS, BUD and S

Logical rules
- Cln3: level 1 if MASS >= 1; otherwise 0
   inputs: MASS (activates)
- Bck2: level 1 if MASS >= 1; otherwise 0
   inputs: MASS (activates)
- MBF_SBF: level 1 if Cln3 = 0 and Bck2 = 0 and Cln2 = 0 and Sic1 = 0 and Cdc6 = 0 and Clb5 >= 1 and Clb2 <= 1 or Cln3 = 0 and Bck2 = 0 and Cln2 = 0 and Sic1 = 0 and Cdc6 = 1 and Clb5 >= 1 or Cln3 = 0 and Bck2 = 0 and Cln2 = 1 and Sic1 = 0 and Cdc6 = 0 and Clb2 <= 1 or Cln3 = 0 and Bck2 = 0 and Cln2 = 1 and Sic1 = 0 and Cdc6 = 1 or Cln3 = 0 and Bck2 = 0 and Cln2 = 1 and Sic1 = 1 or Cln3 = 0 and Bck2 >= 1 and Sic1 = 0 and Cdc6 = 0 and Clb2 <= 1 or Cln3 = 0 and Bck2 >= 1 and Sic1 = 0 and Cdc6 = 1 or Cln3 = 0 and Bck2 >= 1 and Sic1 = 1 or Cln3 = 1 and Sic1 = 0 and Cdc6 = 0 and Clb2 <= 1 or Cln3 = 1 and Sic1 = 0 and Cdc6 = 1 or Cln3 = 1 and Sic1 = 1; otherwise 0
   inputs: Cln3 (activates), Bck2 (activates), Cln2 (activates), Sic1 (dual effect), Cdc6 (activates), Clb5 (activates), Clb2 (inhibits)
- Cln2: level 1 if MBF_SBF = 1 and MASS >= 1; otherwise 0
   inputs: MBF_SBF (activates), MASS (activates)
- Swi5: level 1 if Sic1 = 0 and Cdc6 = 0 and Clb2 = 0 and Mcm1 = 1 or Sic1 = 0 and Cdc6 = 0 and Clb2 >= 1 and Mcm1 = 1 and Net1 = 0 and Cdc14 >= 1 or Sic1 = 0 and Cdc6 = 0 and Clb2 >= 1 and Mcm1 = 1 and Net1 >= 1 and Net1 <= 2 and Cdc14 >= 2 or Sic1 = 0 and Cdc6 = 1 and Mcm1 = 1 or Sic1 = 1 and Mcm1 = 1; otherwise 0
   inputs: Sic1 (activates), Cdc6 (activates), Clb2 (inhibits), Mcm1 (activates), Net1 (inhibits), Cdc14 (activates)
- Sic1: level 1 if Cln3 = 0 and Bck2 = 0 and Cln2 = 0 and Swi5 = 0 and Sic1 = 0 and Cdc6 = 0 and Clb5 <= 1 and Clb2 <= 1 or Cln3 = 0 and Bck2 = 0 and Cln2 = 0 and Swi5 = 0 and Sic1 = 0 and Cdc6 = 0 and Clb5 <= 1 and Clb2 >= 2 and Net1 <= 2 and Cdc14 = 3 or Cln3 = 0 and Bck2 = 0 and Cln2 = 0 and Swi5 = 0 and Sic1 = 0 and Cdc6 = 0 and Clb5 >= 2 and Net1 <= 2 and Cdc14 = 3 or Cln3 = 0 and Bck2 = 0 and Cln2 = 0 and Swi5 = 0 and Sic1 = 0 and Cdc6 = 1 and Clb5 <= 1 or Cln3 = 0 and Bck2 = 0 and Cln2 = 0 and Swi5 = 0 and Sic1 = 0 and Cdc6 = 1 and Clb5 >= 2 and Net1 <= 2 and Cdc14 = 3 or Cln3 = 0 and Bck2 = 0 and Cln2 = 0 and Swi5 = 0 and Sic1 = 1 and Clb5 <= 1 or Cln3 = 0 and Bck2 = 0 and Cln2 = 0 and Swi5 = 0 and Sic1 = 1 and Clb5 >= 2 and Clb2 <= 1 or Cln3 = 0 and Bck2 = 0 and Cln2 = 0 and Swi5 = 0 and Sic1 = 1 and Clb5 >= 2 and Clb2 >= 2 and Net1 = 0 and Cdc14 >= 1 or Cln3 = 0 and Bck2 = 0 and Cln2 = 0 and Swi5 = 0 and Sic1 = 1 and Clb5 >= 2 and Clb2 >= 2 and Net1 >= 1 and Net1 <= 2 and Cdc14 >= 2 or Cln3 = 0 and Bck2 = 0 and Cln2 = 0 and Swi5 = 1 and Sic1 = 0 and Cdc6 = 0 and Clb5 <= 1 and Clb2 <= 2 or Cln3 = 0 and Bck2 = 0 and Cln2 = 0 and Swi5 = 1 and Sic1 = 0 and Cdc6 = 0 and Clb5 <= 1 and Clb2 = 3 and Net1 = 0 and Cdc14 >= 1 or Cln3 = 0 and Bck2 = 0 and Cln2 = 0 and Swi5 = 1 and Sic1 = 0 and Cdc6 = 0 and Clb5 <= 1 and Clb2 = 3 and Net1 >= 1 and Net1 <= 2 and Cdc14 >= 2 or Cln3 = 0 and Bck2 = 0 and Cln2 = 0 and Swi5 = 1 and Sic1 = 0 and Cdc6 = 0 and Clb5 >= 2 and Clb2 <= 2 or Cln3 = 0 and Bck2 = 0 and Cln2 = 0 and Swi5 = 1 and Sic1 = 0 and Cdc6 = 0 and Clb5 >= 2 and Clb2 = 3 and Net1 <= 2 and Cdc14 = 3 or Cln3 = 0 and Bck2 = 0 and Cln2 = 0 and Swi5 = 1 and Sic1 = 0 and Cdc6 = 1 and Clb5 <= 2 or Cln3 = 0 and Bck2 = 0 and Cln2 = 0 and Swi5 = 1 and Sic1 = 0 and Cdc6 = 1 and Clb5 = 3 and Clb2 <= 2 or Cln3 = 0 and Bck2 = 0 and Cln2 = 0 and Swi5 = 1 and Sic1 = 0 and Cdc6 = 1 and Clb5 = 3 and Clb2 = 3 and Net1 = 0 and Cdc14 >= 1 or Cln3 = 0 and Bck2 = 0 and Cln2 = 0 and Swi5 = 1 and Sic1 = 0 and Cdc6 = 1 and Clb5 = 3 and Clb2 = 3 and Net1 >= 1 and Net1 <= 2 and Cdc14 >= 2 or Cln3 = 0 and Bck2 = 0 and Cln2 = 0 and Swi5 = 1 and Sic1 = 1 and Clb5 <= 2 or Cln3 = 0 and Bck2 = 0 and Cln2 = 0 and Swi5 = 1 and Sic1 = 1 and Clb5 = 3 and Clb2 <= 2 or Cln3 = 0 and Bck2 = 0 and Cln2 = 0 and Swi5 = 1 and Sic1 = 1 and Clb5 = 3 and Clb2 = 3 and Net1 = 0 and Cdc14 >= 1 or Cln3 = 0 and Bck2 = 0 and Cln2 = 0 and Swi5 = 1 and Sic1 = 1 and Clb5 = 3 and Clb2 = 3 and Net1 >= 1 and Net1 <= 2 and Cdc14 >= 2 or Cln3 = 0 and Bck2 = 0 and Cln2 = 1 and Swi5 = 0 and Net1 <= 2 and Cdc14 = 3 or Cln3 = 0 and Bck2 = 0 and Cln2 = 1 and Swi5 = 1 and Sic1 = 0 and Cdc6 = 0 and Clb2 <= 2 or Cln3 = 0 and Bck2 = 0 and Cln2 = 1 and Swi5 = 1 and Sic1 = 0 and Cdc6 = 0 and Clb2 = 3 and Net1 <= 2 and Cdc14 = 3 or Cln3 = 0 and Bck2 = 0 and Cln2 = 1 and Swi5 = 1 and Sic1 = 0 and Cdc6 = 1 and Clb5 <= 2 or Cln3 = 0 and Bck2 = 0 and Cln2 = 1 and Swi5 = 1 and Sic1 = 0 and Cdc6 = 1 and Clb5 = 3 and Clb2 <= 2 or Cln3 = 0 and Bck2 = 0 and Cln2 = 1 and Swi5 = 1 and Sic1 = 0 and Cdc6 = 1 and Clb5 = 3 and Clb2 = 3 and Net1 = 0 and Cdc14 >= 1 or Cln3 = 0 and Bck2 = 0 and Cln2 = 1 and Swi5 = 1 and Sic1 = 0 and Cdc6 = 1 and Clb5 = 3 and Clb2 = 3 and Net1 >= 1 and Net1 <= 2 and Cdc14 >= 2 or Cln3 = 0 and Bck2 = 0 and Cln2 = 1 and Swi5 = 1 and Sic1 = 1 and Clb5 <= 2 or Cln3 = 0 and Bck2 = 0 and Cln2 = 1 and Swi5 = 1 and Sic1 = 1 and Clb5 = 3 and Clb2 <= 2 or Cln3 = 0 and Bck2 = 0 and Cln2 = 1 and Swi5 = 1 and Sic1 = 1 and Clb5 = 3 and Clb2 = 3 and Net1 = 0 and Cdc14 >= 1 or Cln3 = 0 and Bck2 = 0 and Cln2 = 1 and Swi5 = 1 and Sic1 = 1 and Clb5 = 3 and Clb2 = 3 and Net1 >= 1 and Net1 <= 2 and Cdc14 >= 2 or Cln3 = 0 and Bck2 = 1 and Cln2 = 0 and Swi5 = 0 and Sic1 = 0 and Cdc6 = 0 and Clb5 <= 1 and Clb2 <= 1 or Cln3 = 0 and Bck2 = 1 and Cln2 = 0 and Swi5 = 0 and Sic1 = 0 and Cdc6 = 0 and Clb5 <= 1 and Clb2 >= 2 and Net1 <= 2 and Cdc14 = 3 or Cln3 = 0 and Bck2 = 1 and Cln2 = 0 and Swi5 = 0 and Sic1 = 0 and Cdc6 = 0 and Clb5 >= 2 and Net1 <= 2 and Cdc14 = 3 or Cln3 = 0 and Bck2 = 1 and Cln2 = 0 and Swi5 = 0 and Sic1 = 0 and Cdc6 = 1 and Clb5 <= 1 or Cln3 = 0 and Bck2 = 1 and Cln2 = 0 and Swi5 = 0 and Sic1 = 0 and Cdc6 = 1 and Clb5 >= 2 and Net1 <= 2 and Cdc14 = 3 or Cln3 = 0 and Bck2 = 1 and Cln2 = 0 and Swi5 = 0 and Sic1 = 1 and Clb5 <= 1 or Cln3 = 0 and Bck2 = 1 and Cln2 = 0 and Swi5 = 0 and Sic1 = 1 and Clb5 = 2 and Clb2 <= 1 or Cln3 = 0 and Bck2 = 1 and Cln2 = 0 and Swi5 = 0 and Sic1 = 1 and Clb5 = 2 and Clb2 >= 2 and Net1 = 0 and Cdc14 >= 1 or Cln3 = 0 and Bck2 = 1 and Cln2 = 0 and Swi5 = 0 and Sic1 = 1 and Clb5 = 2 and Clb2 >= 2 and Net1 >= 1 and Net1 <= 2 and Cdc14 >= 2 or Cln3 = 0 and Bck2 = 1 and Cln2 = 0 and Swi5 = 0 and Sic1 = 1 and Clb5 = 3 and Net1 = 0 and Cdc14 >= 1 or Cln3 = 0 and Bck2 = 1 and Cln2 = 0 and Swi5 = 0 and Sic1 = 1 and Clb5 = 3 and Net1 >= 1 and Net1 <= 2 and Cdc14 >= 2 or Cln3 = 0 and Bck2 = 1 and Cln2 = 0 and Swi5 = 1 and Sic1 = 0 and Cdc6 = 0 and Clb5 <= 1 and Clb2 <= 2 or Cln3 = 0 and Bck2 = 1 and Cln2 = 0 and Swi5 = 1 and Sic1 = 0 and Cdc6 = 0 and Clb5 <= 1 and Clb2 = 3 and Net1 = 0 and Cdc14 >= 1 or Cln3 = 0 and Bck2 = 1 and Cln2 = 0 and Swi5 = 1 and Sic1 = 0 and Cdc6 = 0 and Clb5 <= 1 and Clb2 = 3 and Net1 >= 1 and Net1 <= 2 and Cdc14 >= 2 or Cln3 = 0 and Bck2 = 1 and Cln2 = 0 and Swi5 = 1 and Sic1 = 0 and Cdc6 = 0 and Clb5 >= 2 and Clb2 <= 2 or Cln3 = 0 and Bck2 = 1 and Cln2 = 0 and Swi5 = 1 and Sic1 = 0 and Cdc6 = 0 and Clb5 >= 2 and Clb2 = 3 and Net1 <= 2 and Cdc14 = 3 or Cln3 = 0 and Bck2 = 1 and Cln2 = 0 and Swi5 = 1 and Sic1 = 0 and Cdc6 = 1 and Clb5 <= 2 or Cln3 = 0 and Bck2 = 1 and Cln2 = 0 and Swi5 = 1 and Sic1 = 0 and Cdc6 = 1 and Clb5 = 3 and Clb2 <= 2 or Cln3 = 0 and Bck2 = 1 and Cln2 = 0 and Swi5 = 1 and Sic1 = 0 and Cdc6 = 1 and Clb5 = 3 and Clb2 = 3 and Net1 = 0 and Cdc14 >= 1 or Cln3 = 0 and Bck2 = 1 and Cln2 = 0 and Swi5 = 1 and Sic1 = 0 and Cdc6 = 1 and Clb5 = 3 and Clb2 = 3 and Net1 >= 1 and Net1 <= 2 and Cdc14 >= 2 or Cln3 = 0 and Bck2 = 1 and Cln2 = 0 and Swi5 = 1 and Sic1 = 1 and Clb5 <= 2 or Cln3 = 0 and Bck2 = 1 and Cln2 = 0 and Swi5 = 1 and Sic1 = 1 and Clb5 = 3 and Clb2 <= 2 or Cln3 = 0 and Bck2 = 1 and Cln2 = 0 and Swi5 = 1 and Sic1 = 1 and Clb5 = 3 and Clb2 = 3 and Net1 = 0 and Cdc14 >= 1 or Cln3 = 0 and Bck2 = 1 and Cln2 = 0 and Swi5 = 1 and Sic1 = 1 and Clb5 = 3 and Clb2 = 3 and Net1 >= 1 and Net1 <= 2 and Cdc14 >= 2 or Cln3 = 0 and Bck2 = 1 and Cln2 = 1 and Swi5 = 0 and Net1 <= 2 and Cdc14 = 3 or Cln3 = 0 and Bck2 = 1 and Cln2 = 1 and Swi5 = 1 and Sic1 = 0 and Cdc6 = 0 and Clb5 <= 1 and Clb2 <= 1 or Cln3 = 0 and Bck2 = 1 and Cln2 = 1 and Swi5 = 1 and Sic1 = 0 and Cdc6 = 0 and Clb5 <= 1 and Clb2 = 2 and Net1 = 0 and Cdc14 >= 1 or Cln3 = 0 and Bck2 = 1 and Cln2 = 1 and Swi5 = 1 and Sic1 = 0 and Cdc6 = 0 and Clb5 <= 1 and Clb2 = 2 and Net1 >= 1 and Net1 <= 2 and Cdc14 >= 2 or Cln3 = 0 and Bck2 = 1 and Cln2 = 1 and Swi5 = 1 and Sic1 = 0 and Cdc6 = 0 and Clb5 <= 1 and Clb2 = 3 and Net1 <= 2 and Cdc14 = 3 or Cln3 = 0 and Bck2 = 1 and Cln2 = 1 and Swi5 = 1 and Sic1 = 0 and Cdc6 = 0 and Clb5 >= 2 and Clb2 <= 2 and Net1 = 0 and Cdc14 >= 1 or Cln3 = 0 and Bck2 = 1 and Cln2 = 1 and Swi5 = 1 and Sic1 = 0 and Cdc6 = 0 and Clb5 >= 2 and Clb2 <= 2 and Net1 >= 1 and Net1 <= 2 and Cdc14 >= 2 or Cln3 = 0 and Bck2 = 1 and Cln2 = 1 and Swi5 = 1 and Sic1 = 0 and Cdc6 = 0 and Clb5 >= 2 and Clb2 = 3 and Net1 <= 2 and Cdc14 = 3 or Cln3 = 0 and Bck2 = 1 and Cln2 = 1 and Swi5 = 1 and Sic1 = 0 and Cdc6 = 1 and Clb5 <= 1 and Clb2 <= 2 or Cln3 = 0 and Bck2 = 1 and Cln2 = 1 and Swi5 = 1 and Sic1 = 0 and Cdc6 = 1 and Clb5 <= 1 and Clb2 = 3 and Net1 = 0 and Cdc14 >= 1 or Cln3 = 0 and Bck2 = 1 and Cln2 = 1 and Swi5 = 1 and Sic1 = 0 and Cdc6 = 1 and Clb5 <= 1 and Clb2 = 3 and Net1 >= 1 and Net1 <= 2 and Cdc14 >= 2 or Cln3 = 0 and Bck2 = 1 and Cln2 = 1 and Swi5 = 1 and Sic1 = 0 and Cdc6 = 1 and Clb5 >= 2 and Net1 = 0 and Cdc14 >= 1 or Cln3 = 0 and Bck2 = 1 and Cln2 = 1 and Swi5 = 1 and Sic1 = 0 and Cdc6 = 1 and Clb5 >= 2 and Net1 >= 1 and Net1 <= 2 and Cdc14 >= 2 or Cln3 = 0 and Bck2 = 1 and Cln2 = 1 and Swi5 = 1 and Sic1 = 1 and Clb5 <= 1 and Clb2 <= 2 or Cln3 = 0 and Bck2 = 1 and Cln2 = 1 and Swi5 = 1 and Sic1 = 1 and Clb5 <= 1 and Clb2 = 3 and Net1 = 0 and Cdc14 >= 1 or Cln3 = 0 and Bck2 = 1 and Cln2 = 1 and Swi5 = 1 and Sic1 = 1 and Clb5 <= 1 and Clb2 = 3 and Net1 >= 1 and Net1 <= 2 and Cdc14 >= 2 or Cln3 = 0 and Bck2 = 1 and Cln2 = 1 and Swi5 = 1 and Sic1 = 1 and Clb5 = 2 and Clb2 <= 1 or Cln3 = 0 and Bck2 = 1 and Cln2 = 1 and Swi5 = 1 and Sic1 = 1 and Clb5 = 2 and Clb2 >= 2 and Net1 = 0 and Cdc14 >= 1 or Cln3 = 0 and Bck2 = 1 and Cln2 = 1 and Swi5 = 1 and Sic1 = 1 and Clb5 = 2 and Clb2 >= 2 and Net1 >= 1 and Net1 <= 2 and Cdc14 >= 2 or Cln3 = 0 and Bck2 = 1 and Cln2 = 1 and Swi5 = 1 and Sic1 = 1 and Clb5 = 3 and Net1 = 0 and Cdc14 >= 1 or Cln3 = 0 and Bck2 = 1 and Cln2 = 1 and Swi5 = 1 and Sic1 = 1 and Clb5 = 3 and Net1 >= 1 and Net1 <= 2 and Cdc14 >= 2 or Cln3 = 0 and Bck2 = 2 and Cln2 = 0 and Swi5 = 0 and Sic1 = 0 and Cdc6 = 0 and Clb5 <= 1 and Clb2 <= 1 or Cln3 = 0 and Bck2 = 2 and Cln2 = 0 and Swi5 = 0 and Sic1 = 0 and Cdc6 = 0 and Clb5 <= 1 and Clb2 >= 2 and Net1 <= 2 and Cdc14 = 3 or Cln3 = 0 and Bck2 = 2 and Cln2 = 0 and Swi5 = 0 and Sic1 = 0 and Cdc6 = 0 and Clb5 >= 2 and Net1 <= 2 and Cdc14 = 3 or Cln3 = 0 and Bck2 = 2 and Cln2 = 0 and Swi5 = 0 and Sic1 = 0 and Cdc6 = 1 and Clb5 <= 1 and Clb2 <= 1 or Cln3 = 0 and Bck2 = 2 and Cln2 = 0 and Swi5 = 0 and Sic1 = 0 and Cdc6 = 1 and Clb5 <= 1 and Clb2 >= 2 and Net1 = 0 and Cdc14 >= 1 or Cln3 = 0 and Bck2 = 2 and Cln2 = 0 and Swi5 = 0 and Sic1 = 0 and Cdc6 = 1 and Clb5 <= 1 and Clb2 >= 2 and Net1 >= 1 and Net1 <= 2 and Cdc14 >= 2 or Cln3 = 0 and Bck2 = 2 and Cln2 = 0 and Swi5 = 0 and Sic1 = 0 and Cdc6 = 1 and Clb5 >= 2 and Net1 <= 2 and Cdc14 = 3 or Cln3 = 0 and Bck2 = 2 and Cln2 = 0 and Swi5 = 0 and Sic1 = 1 and Clb5 <= 1 and Clb2 <= 1 or Cln3 = 0 and Bck2 = 2 and Cln2 = 0 and Swi5 = 0 and Sic1 = 1 and Clb5 <= 1 and Clb2 >= 2 and Net1 = 0 and Cdc14 >= 1 or Cln3 = 0 and Bck2 = 2 and Cln2 = 0 and Swi5 = 0 and Sic1 = 1 and Clb5 <= 1 and Clb2 >= 2 and Net1 >= 1 and Net1 <= 2 and Cdc14 >= 2 or Cln3 = 0 and Bck2 = 2 and Cln2 = 0 and Swi5 = 0 and Sic1 = 1 and Clb5 >= 2 and Net1 = 0 and Cdc14 >= 1 or Cln3 = 0 and Bck2 = 2 and Cln2 = 0 and Swi5 = 0 and Sic1 = 1 and Clb5 >= 2 and Net1 >= 1 and Net1 <= 2 and Cdc14 >= 2 or Cln3 = 0 and Bck2 = 2 and Cln2 = 0 and Swi5 = 1 and Sic1 = 0 and Cdc6 = 0 and Clb5 <= 1 and Clb2 <= 2 or Cln3 = 0 and Bck2 = 2 and Cln2 = 0 and Swi5 = 1 and Sic1 = 0 and Cdc6 = 0 and Clb5 <= 1 and Clb2 = 3 and Net1 = 0 and Cdc14 >= 1 or Cln3 = 0 and Bck2 = 2 and Cln2 = 0 and Swi5 = 1 and Sic1 = 0 and Cdc6 = 0 and Clb5 <= 1 and Clb2 = 3 and Net1 >= 1 and Net1 <= 2 and Cdc14 >= 2 or Cln3 = 0 and Bck2 = 2 and Cln2 = 0 and Swi5 = 1 and Sic1 = 0 and Cdc6 = 0 and Clb5 >= 2 and Clb2 <= 2 or Cln3 = 0 and Bck2 = 2 and Cln2 = 0 and Swi5 = 1 and Sic1 = 0 and Cdc6 = 0 and Clb5 >= 2 and Clb2 = 3 and Net1 <= 2 and Cdc14 = 3 or Cln3 = 0 and Bck2 = 2 and Cln2 = 0 and Swi5 = 1 and Sic1 = 0 and Cdc6 = 1 and Clb5 <= 2 or Cln3 = 0 and Bck2 = 2 and Cln2 = 0 and Swi5 = 1 and Sic1 = 0 and Cdc6 = 1 and Clb5 = 3 and Clb2 <= 2 or Cln3 = 0 and Bck2 = 2 and Cln2 = 0 and Swi5 = 1 and Sic1 = 0 and Cdc6 = 1 and Clb5 = 3 and Clb2 = 3 and Net1 = 0 and Cdc14 >= 1 or Cln3 = 0 and Bck2 = 2 and Cln2 = 0 and Swi5 = 1 and Sic1 = 0 and Cdc6 = 1 and Clb5 = 3 and Clb2 = 3 and Net1 >= 1 and Net1 <= 2 and Cdc14 >= 2 or Cln3 = 0 and Bck2 = 2 and Cln2 = 0 and Swi5 = 1 and Sic1 = 1 and Clb5 <= 2 or Cln3 = 0 and Bck2 = 2 and Cln2 = 0 and Swi5 = 1 and Sic1 = 1 and Clb5 = 3 and Clb2 <= 2 or Cln3 = 0 and Bck2 = 2 and Cln2 = 0 and Swi5 = 1 and Sic1 = 1 and Clb5 = 3 and Clb2 = 3 and Net1 = 0 and Cdc14 >= 1 or Cln3 = 0 and Bck2 = 2 and Cln2 = 0 and Swi5 = 1 and Sic1 = 1 and Clb5 = 3 and Clb2 = 3 and Net1 >= 1 and Net1 <= 2 and Cdc14 >= 2 or Cln3 = 0 and Bck2 = 2 and Cln2 = 1 and Swi5 = 0 and Net1 <= 2 and Cdc14 = 3 or Cln3 = 0 and Bck2 = 2 and Cln2 = 1 and Swi5 = 1 and Sic1 = 0 and Cdc6 = 0 and Clb5 <= 1 and Clb2 <= 1 or Cln3 = 0 and Bck2 = 2 and Cln2 = 1 and Swi5 = 1 and Sic1 = 0 and Cdc6 = 0 and Clb5 <= 1 and Clb2 = 2 and Net1 = 0 and Cdc14 >= 1 or Cln3 = 0 and Bck2 = 2 and Cln2 = 1 and Swi5 = 1 and Sic1 = 0 and Cdc6 = 0 and Clb5 <= 1 and Clb2 = 2 and Net1 >= 1 and Net1 <= 2 and Cdc14 >= 2 or Cln3 = 0 and Bck2 = 2 and Cln2 = 1 and Swi5 = 1 and Sic1 = 0 and Cdc6 = 0 and Clb5 <= 1 and Clb2 = 3 and Net1 <= 2 and Cdc14 = 3 or Cln3 = 0 and Bck2 = 2 and Cln2 = 1 and Swi5 = 1 and Sic1 = 0 and Cdc6 = 0 and Clb5 >= 2 and Clb2 <= 2 and Net1 = 0 and Cdc14 >= 1 or Cln3 = 0 and Bck2 = 2 and Cln2 = 1 and Swi5 = 1 and Sic1 = 0 and Cdc6 = 0 and Clb5 >= 2 and Clb2 <= 2 and Net1 >= 1 and Net1 <= 2 and Cdc14 >= 2 or Cln3 = 0 and Bck2 = 2 and Cln2 = 1 and Swi5 = 1 and Sic1 = 0 and Cdc6 = 0 and Clb5 >= 2 and Clb2 = 3 and Net1 <= 2 and Cdc14 = 3 or Cln3 = 0 and Bck2 = 2 and Cln2 = 1 and Swi5 = 1 and Sic1 = 0 and Cdc6 = 1 and Clb5 <= 1 and Clb2 <= 2 or Cln3 = 0 and Bck2 = 2 and Cln2 = 1 and Swi5 = 1 and Sic1 = 0 and Cdc6 = 1 and Clb5 <= 1 and Clb2 = 3 and Net1 = 0 and Cdc14 >= 1 or Cln3 = 0 and Bck2 = 2 and Cln2 = 1 and Swi5 = 1 and Sic1 = 0 and Cdc6 = 1 and Clb5 <= 1 and Clb2 = 3 and Net1 >= 1 and Net1 <= 2 and Cdc14 >= 2 or Cln3 = 0 and Bck2 = 2 and Cln2 = 1 and Swi5 = 1 and Sic1 = 0 and Cdc6 = 1 and Clb5 >= 2 and Net1 = 0 and Cdc14 >= 1 or Cln3 = 0 and Bck2 = 2 and Cln2 = 1 and Swi5 = 1 and Sic1 = 0 and Cdc6 = 1 and Clb5 >= 2 and Net1 >= 1 and Net1 <= 2 and Cdc14 >= 2 or Cln3 = 0 and Bck2 = 2 and Cln2 = 1 and Swi5 = 1 and Sic1 = 1 and Clb5 <= 1 and Clb2 <= 2 or Cln3 = 0 and Bck2 = 2 and Cln2 = 1 and Swi5 = 1 and Sic1 = 1 and Clb5 <= 1 and Clb2 = 3 and Net1 = 0 and Cdc14 >= 1 or Cln3 = 0 and Bck2 = 2 and Cln2 = 1 and Swi5 = 1 and Sic1 = 1 and Clb5 <= 1 and Clb2 = 3 and Net1 >= 1 and Net1 <= 2 and Cdc14 >= 2 or Cln3 = 0 and Bck2 = 2 and Cln2 = 1 and Swi5 = 1 and Sic1 = 1 and Clb5 = 2 and Clb2 <= 1 or Cln3 = 0 and Bck2 = 2 and Cln2 = 1 and Swi5 = 1 and Sic1 = 1 and Clb5 = 2 and Clb2 >= 2 and Net1 = 0 and Cdc14 >= 1 or Cln3 = 0 and Bck2 = 2 and Cln2 = 1 and Swi5 = 1 and Sic1 = 1 and Clb5 = 2 and Clb2 >= 2 and Net1 >= 1 and Net1 <= 2 and Cdc14 >= 2 or Cln3 = 0 and Bck2 = 2 and Cln2 = 1 and Swi5 = 1 and Sic1 = 1 and Clb5 = 3 and Net1 = 0 and Cdc14 >= 1 or Cln3 = 0 and Bck2 = 2 and Cln2 = 1 and Swi5 = 1 and Sic1 = 1 and Clb5 = 3 and Net1 >= 1 and Net1 <= 2 and Cdc14 >= 2 or Cln3 = 1 and Bck2 = 0 and Cln2 = 0 and Swi5 = 0 and Sic1 = 0 and Cdc6 = 0 and Clb5 <= 1 and Clb2 <= 1 or Cln3 = 1 and Bck2 = 0 and Cln2 = 0 and Swi5 = 0 and Sic1 = 0 and Cdc6 = 0 and Clb5 <= 1 and Clb2 >= 2 and Net1 <= 2 and Cdc14 = 3 or Cln3 = 1 and Bck2 = 0 and Cln2 = 0 and Swi5 = 0 and Sic1 = 0 and Cdc6 = 0 and Clb5 >= 2 and Net1 <= 2 and Cdc14 = 3 or Cln3 = 1 and Bck2 = 0 and Cln2 = 0 and Swi5 = 0 and Sic1 = 0 and Cdc6 = 1 and Clb5 <= 1 and Clb2 <= 1 or Cln3 = 1 and Bck2 = 0 and Cln2 = 0 and Swi5 = 0 and Sic1 = 0 and Cdc6 = 1 and Clb5 <= 1 and Clb2 >= 2 and Net1 = 0 and Cdc14 >= 1 or Cln3 = 1 and Bck2 = 0 and Cln2 = 0 and Swi5 = 0 and Sic1 = 0 and Cdc6 = 1 and Clb5 <= 1 and Clb2 >= 2 and Net1 >= 1 and Net1 <= 2 and Cdc14 >= 2 or Cln3 = 1 and Bck2 = 0 and Cln2 = 0 and Swi5 = 0 and Sic1 = 0 and Cdc6 = 1 and Clb5 >= 2 and Net1 <= 2 and Cdc14 = 3 or Cln3 = 1 and Bck2 = 0 and Cln2 = 0 and Swi5 = 0 and Sic1 = 1 and Clb5 <= 1 and Clb2 <= 1 or Cln3 = 1 and Bck2 = 0 and Cln2 = 0 and Swi5 = 0 and Sic1 = 1 and Clb5 <= 1 and Clb2 >= 2 and Net1 = 0 and Cdc14 >= 1 or Cln3 = 1 and Bck2 = 0 and Cln2 = 0 and Swi5 = 0 and Sic1 = 1 and Clb5 <= 1 and Clb2 >= 2 and Net1 >= 1 and Net1 <= 2 and Cdc14 >= 2 or Cln3 = 1 and Bck2 = 0 and Cln2 = 0 and Swi5 = 0 and Sic1 = 1 and Clb5 >= 2 and Net1 = 0 and Cdc14 >= 1 or Cln3 = 1 and Bck2 = 0 and Cln2 = 0 and Swi5 = 0 and Sic1 = 1 and Clb5 >= 2 and Net1 >= 1 and Net1 <= 2 and Cdc14 >= 2 or Cln3 = 1 and Bck2 = 0 and Cln2 = 0 and Swi5 = 1 and Sic1 = 0 and Cdc6 = 0 and Clb5 <= 1 and Clb2 <= 2 or Cln3 = 1 and Bck2 = 0 and Cln2 = 0 and Swi5 = 1 and Sic1 = 0 and Cdc6 = 0 and Clb5 <= 1 and Clb2 = 3 and Net1 = 0 and Cdc14 >= 1 or Cln3 = 1 and Bck2 = 0 and Cln2 = 0 and Swi5 = 1 and Sic1 = 0 and Cdc6 = 0 and Clb5 <= 1 and Clb2 = 3 and Net1 >= 1 and Net1 <= 2 and Cdc14 >= 2 or Cln3 = 1 and Bck2 = 0 and Cln2 = 0 and Swi5 = 1 and Sic1 = 0 and Cdc6 = 0 and Clb5 >= 2 and Clb2 <= 2 or Cln3 = 1 and Bck2 = 0 and Cln2 = 0 and Swi5 = 1 and Sic1 = 0 and Cdc6 = 0 and Clb5 >= 2 and Clb2 = 3 and Net1 <= 2 and Cdc14 = 3 or Cln3 = 1 and Bck2 = 0 and Cln2 = 0 and Swi5 = 1 and Sic1 = 0 and Cdc6 = 1 and Clb5 <= 2 or Cln3 = 1 and Bck2 = 0 and Cln2 = 0 and Swi5 = 1 and Sic1 = 0 and Cdc6 = 1 and Clb5 = 3 and Clb2 <= 2 or Cln3 = 1 and Bck2 = 0 and Cln2 = 0 and Swi5 = 1 and Sic1 = 0 and Cdc6 = 1 and Clb5 = 3 and Clb2 = 3 and Net1 = 0 and Cdc14 >= 1 or Cln3 = 1 and Bck2 = 0 and Cln2 = 0 and Swi5 = 1 and Sic1 = 0 and Cdc6 = 1 and Clb5 = 3 and Clb2 = 3 and Net1 >= 1 and Net1 <= 2 and Cdc14 >= 2 or Cln3 = 1 and Bck2 = 0 and Cln2 = 0 and Swi5 = 1 and Sic1 = 1 and Clb5 <= 2 or Cln3 = 1 and Bck2 = 0 and Cln2 = 0 and Swi5 = 1 and Sic1 = 1 and Clb5 = 3 and Clb2 <= 2 or Cln3 = 1 and Bck2 = 0 and Cln2 = 0 and Swi5 = 1 and Sic1 = 1 and Clb5 = 3 and Clb2 = 3 and Net1 = 0 and Cdc14 >= 1 or Cln3 = 1 and Bck2 = 0 and Cln2 = 0 and Swi5 = 1 and Sic1 = 1 and Clb5 = 3 and Clb2 = 3 and Net1 >= 1 and Net1 <= 2 and Cdc14 >= 2 or Cln3 = 1 and Bck2 = 0 and Cln2 = 1 and Swi5 = 0 and Net1 <= 2 and Cdc14 = 3 or Cln3 = 1 and Bck2 = 0 and Cln2 = 1 and Swi5 = 1 and Sic1 = 0 and Cdc6 = 0 and Clb5 <= 1 and Clb2 <= 1 or Cln3 = 1 and Bck2 = 0 and Cln2 = 1 and Swi5 = 1 and Sic1 = 0 and Cdc6 = 0 and Clb5 <= 1 and Clb2 = 2 and Net1 = 0 and Cdc14 >= 1 or Cln3 = 1 and Bck2 = 0 and Cln2 = 1 and Swi5 = 1 and Sic1 = 0 and Cdc6 = 0 and Clb5 <= 1 and Clb2 = 2 and Net1 >= 1 and Net1 <= 2 and Cdc14 >= 2 or Cln3 = 1 and Bck2 = 0 and Cln2 = 1 and Swi5 = 1 and Sic1 = 0 and Cdc6 = 0 and Clb5 <= 1 and Clb2 = 3 and Net1 <= 2 and Cdc14 = 3 or Cln3 = 1 and Bck2 = 0 and Cln2 = 1 and Swi5 = 1 and Sic1 = 0 and Cdc6 = 0 and Clb5 >= 2 and Clb2 <= 2 and Net1 = 0 and Cdc14 >= 1 or Cln3 = 1 and Bck2 = 0 and Cln2 = 1 and Swi5 = 1 and Sic1 = 0 and Cdc6 = 0 and Clb5 >= 2 and Clb2 <= 2 and Net1 >= 1 and Net1 <= 2 and Cdc14 >= 2 or Cln3 = 1 and Bck2 = 0 and Cln2 = 1 and Swi5 = 1 and Sic1 = 0 and Cdc6 = 0 and Clb5 >= 2 and Clb2 = 3 and Net1 <= 2 and Cdc14 = 3 or Cln3 = 1 and Bck2 = 0 and Cln2 = 1 and Swi5 = 1 and Sic1 = 0 and Cdc6 = 1 and Clb5 <= 1 and Clb2 <= 2 or Cln3 = 1 and Bck2 = 0 and Cln2 = 1 and Swi5 = 1 and Sic1 = 0 and Cdc6 = 1 and Clb5 <= 1 and Clb2 = 3 and Net1 = 0 and Cdc14 >= 1 or Cln3 = 1 and Bck2 = 0 and Cln2 = 1 and Swi5 = 1 and Sic1 = 0 and Cdc6 = 1 and Clb5 <= 1 and Clb2 = 3 and Net1 >= 1 and Net1 <= 2 and Cdc14 >= 2 or Cln3 = 1 and Bck2 = 0 and Cln2 = 1 and Swi5 = 1 and Sic1 = 0 and Cdc6 = 1 and Clb5 >= 2 and Net1 = 0 and Cdc14 >= 1 or Cln3 = 1 and Bck2 = 0 and Cln2 = 1 and Swi5 = 1 and Sic1 = 0 and Cdc6 = 1 and Clb5 >= 2 and Net1 >= 1 and Net1 <= 2 and Cdc14 >= 2 or Cln3 = 1 and Bck2 = 0 and Cln2 = 1 and Swi5 = 1 and Sic1 = 1 and Clb5 <= 1 and Clb2 <= 2 or Cln3 = 1 and Bck2 = 0 and Cln2 = 1 and Swi5 = 1 and Sic1 = 1 and Clb5 <= 1 and Clb2 = 3 and Net1 = 0 and Cdc14 >= 1 or Cln3 = 1 and Bck2 = 0 and Cln2 = 1 and Swi5 = 1 and Sic1 = 1 and Clb5 <= 1 and Clb2 = 3 and Net1 >= 1 and Net1 <= 2 and Cdc14 >= 2 or Cln3 = 1 and Bck2 = 0 and Cln2 = 1 and Swi5 = 1 and Sic1 = 1 and Clb5 = 2 and Clb2 <= 1 or Cln3 = 1 and Bck2 = 0 and Cln2 = 1 and Swi5 = 1 and Sic1 = 1 and Clb5 = 2 and Clb2 >= 2 and Net1 = 0 and Cdc14 >= 1 or Cln3 = 1 and Bck2 = 0 and Cln2 = 1 and Swi5 = 1 and Sic1 = 1 and Clb5 = 2 and Clb2 >= 2 and Net1 >= 1 and Net1 <= 2 and Cdc14 >= 2 or Cln3 = 1 and Bck2 = 0 and Cln2 = 1 and Swi5 = 1 and Sic1 = 1 and Clb5 = 3 and Net1 = 0 and Cdc14 >= 1 or Cln3 = 1 and Bck2 = 0 and Cln2 = 1 and Swi5 = 1 and Sic1 = 1 and Clb5 = 3 and Net1 >= 1 and Net1 <= 2 and Cdc14 >=